KGD2, alpha-ketoglutarate dehydrogenase KGD2 (Saccharomyces cerevisiae S288c)
============================================================

Lipid-related gene in the LIPID MAPS Proteome Database (LMP006819). Gene ID 851726. UniProt P19262.

Synonyms: -
Alternate names: alpha-ketoglutarate dehydrogenase KGD2
EC Number: 2.3.1.61
Catalytic Activity: Succinyl-CoA + enzyme N(6)- (dihydrolipoyl)lysine = CoA + enzyme N(6)-(S- succinyldihydrolipoyl)lysine.
Cofactor: Name=(R)-lipoate; Xref=ChEBI:CHEBI:83088; Note=Binds 1 lipoyl cofactor covalently.;
Function: The 2-oxoglutarate dehydrogenase complex catalyzes the overall conversion of 2-oxoglutarate to succinyl-CoA and CO(2). It contains multiple copies of three enzymatic components: 2- oxoglutarate dehydrogenase (E1), dihydrolipoamide succinyltransferase (E2) and lipoamide dehydrogenase (E3).
Induction: Transcriptionally regulated by glucose and activated by the HAP2 and HAP3 proteins.
Pathway: Amino-acid degradation; L-lysine degradation via saccharopine pathway; glutaryl-CoA from L-lysine: step 6/6.
Similarity: Belongs to the 2-oxoacid dehydrogenase family. {ECO:0000305}.
Similarity: Contains 1 lipoyl-binding domain. {ECO:0000255 PROSITE-ProRule:PRU01066, ECO:0000305}.
Subcellular Location: Mitochondrion.
KEGG pathways: Carbon metabolism; Citrate cycle (TCA cycle)
BioCyc pathways: Y-YEASTTCA cycle, aerobic respiration
GO function: dihydrolipoyllysine-residue succinyltransferase activity (ISA)
GO process: 2-oxoglutarate metabolic process (IMP); L-lysine catabolic process to acetyl-CoA via saccharopine (IEA); mitochondrial genome maintenance (IGI); tricarboxylic acid cycle (IC)
GO component: mitochondrial nucleoid (IDA); mitochondrial oxoglutarate dehydrogenase complex (IDA)
Domains: 2-oxo acid dehydrogenase, lipoyl-binding site; 2-oxoacid dehydrogenase acyltransferase, catalytic domain; Biotin/lipoyl attachment; Chloramphenicol acetyltransferase-like domain; Dihydrolipoamide succinyltransferase; Single hybrid motif